Organism: Mesorhizobium japonicum (strain LMG 29417 / CECT 9101 / MAFF 303099) (Mesorhizobium loti (strain MAFF 303099))

Sub-pathway: AMP from ADP
Step 1 of 1: Adenylate kinase, gene adk (mlr0322), UniProt Q98N36, EC 2.7.4.3
  AMP + ATP = 2 ADP [RHEA:12973]
  Location: Cytoplasm
  Function: Catalyzes the reversible transfer of the terminal phosphate group between ATP and AMP. Plays an important role in cellular energy homeostasis and in adenine nucleotide metabolism.
  Evidence for the pathway: by sequence model

Sub-pathway: AMP from adenine
Step 1 of 1: Adenine phosphoribosyltransferase, gene apt (mll2701), UniProt Q98HV0, EC 2.4.2.7
  AMP + diphosphate = 5-phospho-alpha-D-ribose 1-diphosphate + adenine [RHEA:16609]
  Location: Cytoplasm
  Evidence for the pathway: by sequence model

Pathway: AMP biosynthesis via salvage pathway (purine metabolism) in Mesorhizobium japonicum (strain LMG 29417 / CECT 9101 / MAFF 303099) (Mesorhizobium loti (strain MAFF 303099)).
